Caption: The figure depicts various metabolic pathways and highlights several metabolites that are dysregulated in cervical cancer patients. The pathways shown include purine metabolism, pyrimidine metabolism, amino acid metabolism (such as tyrosine, histidine), and lipid metabolism. The schematic also highlights various metabolic intermediates involved in these pathways, providing a comprehensive overview of the metabolic alterations observed in cervical cancer patients. Several metabolites seen dysregulated such as nicotinamide, a precursor of NAD+, which plays a crucial role in energy metabolism and is often dysregulated in cancer cells. Several metabolites outside core glycolysis/TCA cycle also show significant alterations, highlighting broader metabolic rewiring in cancer. For instance, nucleosides like hypoxanthine, and 3-CMP indicate heightened nucleotide turnover and purine/pyrimidine metabolism, consistent with proliferative demands. 1-methyl nicotinamide point to changes in NAD/NADP and vitamin B2 metabolism, supporting redox and biosynthetic reactions. Proline betaine and cinnamate reflect shifts in amino acid metabolism, while uric acid further supports deregulated purine pathways in cancer contexts. The color coding shows the category in which the metabolite was differentially present
Paper: Metabolomic profiling reveals grade-specific niacinamide accumulation and its therapeutic potential via SIRT1-CD38-EMT axis modulation in cervical cancer progression. Shivani Jaiswal, et al. Biochim Biophys Acta Mol Cell Res. 2025 Jun 01;1872(7). PMC7617977, F5
Pathway figure: Overall pathway representation based on differential metabolites
